Pathway figure: Neurobiology of COVID-19: how can the virus affect the brain?
Paper: Neurobiology of COVID-19: how can the virus affect the brain?. Jaqueline S. Generoso, et al. Braz J Psychiatry. 2021 Nov-Dec;43(6):650-664. PMC8639021, F3
Possible Homo sapiens genes, matched automatically to the figure's text: TMPRSS2, ACE2, IRF3, TLR7, TLR3, IRAK4, TRAF6, IRF9, TLR4, MYD88, TIRAP

Caption: Severe acute respiratory syndrome-related coronavirus-2 (SARS-CoV-2) entry and pathophysiology of coronavirus disease 2019 (COVID-19): 1) to enter inside of the cells, SARS-CoV-2 uses spike protein (S) to bind to the angiotensin-converting enzyme 2 (ACE2) receptor via the receptor-binding domain (RBD). Viral internalization is facilitated by type 2 transmembrane serine protease (TMPRSS2), which allows the fusion of the viral and cellular membranes. The virus enters the host cell by endocytosis, releases its genetic material, and uses its machinery to translate and replicate RNA and release new viruses; 2) recognition of pathogen-associated molecular patterns (PAMPs), including viral RNA and glycoproteins, by pattern recognition receptors (PRRs), such as Toll-like receptor (TLR)3, 4 and 7; 3) after recognition, cell signaling begins with the transmission of the signal from the cytoplasmic domain of the TLR to receptor-associated with kinase 4 (IRAK-4), which is mediated by myeloid differentiation protein 88 (MyD88). Afterwards, nuclear transcription factor kappa B (NF-κB) and mitogen-activated protein kinases (MAPKs) activate genes for proinflammatory molecule expression, including tumor necrosis factor-alpha (TNF-α), interleukin (IL)-1β, IL-6, IL-18, and interferon-alpha (IFN-α); 4) TLR3 and TLR7 recognize viral RNA, resulting in nuclear activation and translocation of interferon regulatory factor 3 (IRF3) and NF-κB, which induce the production of IFN-α and proinflammatory cytokines. IFN-α can bind to the IFN-α/β receptor (IFNAR), activate the Janus kinase pathway (JAK) and signal transducer and activator of transcription (STAT), initiating the transcription of IFN-stimulated genes (ISGs); 5) the expression of proinflammatory mediators establish an innate immune response. TIRAP = Toll-interleukin 1 receptor (TIR) domain-containing adaptor protein; TRAF6 = tumor necrosis factor receptor-associated factor 6; TRAM = TRIF-related adaptor molecule; TRIF = TIR-domain-containing adapter-inducing interferon-β.
